Reaction catalysed:
- tryptamine + reduced [NADPH--hemoprotein reductase] + O2 = serotonin + oxidized [NADPH--hemoprotein reductase] + H2O + H(+)
Rhea reactions: tryptamine + reduced [NADPH--hemoprotein reductase] + O2 = serotonin + oxidized [NADPH--hemoprotein reductase] + H2O + H(+) (RHEA:52320)
Cofactors recorded on its proteins: heme (1)

Swiss-Prot proteins (1 in 1 organisms):
- Oryza sativa subsp. japonica (Rice): CYP71P1 (Q2QUC5)

This is EC 1.14.14.186, tryptamine 5-hydroxylase.
Other names: CYP71P1
Class: Oxidoreductases (EC 1.-.-.-) > Acting on paired donors, with incorporation or reduction of molecular oxygen. The oxygen incorporated need not be derived from O2 (EC 1.14.-.-) > With reduced flavin or flavoprotein as one donor, and incorporation of one atom of oxygen (EC 1.14.14.-)
Comments:
- A cytochrome P450.
- The enzyme has been characterized from rice (Oryza sativa) and walnut (Juglans regia).
